Reaction: 5,10-methylenetetrahydromethanopterin (MNXM1103747) + NADP(+) (MNXM5) = NADPH (MNXM738702) + 5,10-methenyl-5,6,7,8-tetrahydromethanopterin (MNXM740011)
Mass and charge balanced.

The same reaction in each source database:
- KEGG: 5,10-Methylenetetrahydromethanopterin + NADP+ <=> 5,10-Methenyltetrahydromethanopterin + NADPH
- Rhea: 5,10-methylenetetrahydromethanopterin + NADP(+) = 5,10-methenyl-5,6,7,8-tetrahydromethanopterin + NADPH
- ModelSEED: NADP + 5,10-Methylenetetrahydromethanopterin = NADPH + 5,10-Methenyltetrahydromethanopterin

Names: R08059
EC numbers: 1.5.1.-
Source identifiers: KEGG R08059, Rhea 24682, ModelSEED rxn07848
MetaNetX MNXR150133
